Organism: Homo sapiens

Steps (the source gives no order):

Step 1: Alternative endo-mannosidase I route
Cells exposed to castanospermine or 1-deoxynojirimycin (inhibitors of the glucosidase enzymes GCS1 and GANAB), are still able to carry out glycosylation and produce complex glycans. This is due to the existence of an alternative route catalyzed by the enzyme endomannosidase (Moore and Spiro, 1990).
Glycoproteins that pass through this route probably skip or have a reduced interaction with the Calnexin/Calreticulin cycle, and are transported to the cis-golgi through a route that has not been described yet (probably through the general ER to Golgi flow). Here, the Endomannosidase enzyme, which resides on the Golgi membrane (Hardt et al 2005; Hamilton et al 2005) is able to remove the tri-, di-, or mono-glucose substituted mannose on branch A, leading to a deglucosylated N-glycan structure (Lubas and Spiro, 1988).
(Glc)3 (GlcNAc)2 (Man)9 (Asn)1 → 3 Glc + (GlcNAc)2 (Man)8 (Asn)1
Compartment: Golgi lumen
Enzyme or catalyst: MANEA [Golgi membrane], glycoprotein endo-alpha-1,2-mannosidase activity (EC 3.2.1.130)
Where:
  (Glc)3 (GlcNAc)2 (Man)9 (Asn)1 = N-{alpha-Glc-(1->2)-alpha-Glc-(1->3)-alpha-Glc-(1->3)-alpha-Man-(1->2)-alpha-Man-(1->2)-alpha-Man-(1->3)-[alpha-Man-(1->2)-alpha-Man-(1->3)-[alpha-Man-(1->2)-alpha-Man-(1->6)]-alpha-Man-(1->6)]-beta-Man-(1->4)-beta-GlcNAc-(1->4)-beta-GlcNAc} group
  Glc = D-glucopyranose
  (GlcNAc)2 (Man)8 (Asn)1 = N-{alpha-Man-(1->4)-alpha-Man-(1->4)-alpha-Man-(1->3)-[alpha-Man-(1->3)-[alpha-Man-(1->4)-alpha-Man-(1->6)]-alpha-Man-(1->6)]-beta-Man-(1->4)-beta-GlcNAc-(1->4)-beta-GlcNAc}-L-Asn residue
Evidence (PubMed): 15760709, 3346233, 2165493, 15677381

Step 2: Addition of GlcNAc to the glycan on the A arm
This is the first committed step in the synthesis of complex and hybrid N-glycans and is specific to multicellular organisms (Kumar et al, 1990; Hull et al, 1991). Hybri N-glycans are important for inter-cellular interactions and therefore during embryonic development of multicellular organisms, and it is probable that these pathways have evolved just before the emergence of multicellular organisms. Support for this hypothesis is provided by the phenomena of CDG and by the effects of null mutations in C.elegans.
UDP-GlcNAc + (GlcNAc)2 (Man)5 (Asn)1 → (GlcNAc)3 (Man)5 (Asn)1 + UDP
Compartment: Golgi lumen
Enzyme or catalyst: MGAT1 [endoplasmic reticulum-Golgi intermediate compartment membrane], alpha-1,3-mannosylglycoprotein 2-beta-N-acetylglucosaminyltransferase activity (EC 2.4.1.101)
Where:
  UDP-GlcNAc = UDP-N-acetyl-alpha-D-glucosamine(2-)
  (GlcNAc)2 (Man)5 (Asn)1 = N-{alpha-Man-(1->3)-[alpha-Man-(1->3)-[alpha-Man-(1->6)]-alpha-Man-(1->6)]-beta-Man-(1->4)-beta-GlcNAc-(1->4)-beta-GlcNac}-L-Asn residue
  (GlcNAc)3 (Man)5 (Asn)1 = N(4)-{beta-D-GlcNAc-(1->2)-alpha-D-Man-(1->3)-[alpha-D-Man-(1->3)-[alpha-D-Man-(1->6)]-alpha-D-Man-(1->6)]-beta-D-Man-(1->4)-beta-D-GlcNAc-(1->4)-beta-D-GlcNAc}-Asn residue
Evidence (PubMed): 1827260, 1702225
Follows, from another pathway: Progressive trimming of alpha-1,2-linked mannose residues from Man9GlcNAc2 to produce Man5GlcNAc2; Progressive trimming of alpha-1,2-linked mannose residues from Man8GlcNAc2 to produce Man5GlcNAc2; Progressive trimming of alpha-1,2-linked mannose residues from Man7GlcNAc2 to produce Man5GlcNAc2

Genes (sub-pathways included) (5): MAN1A1, MAN1A2, MAN1C1, MANEA, MGAT1

Pathway: N-glycan trimming and elongation in the cis-Golgi
Reactome R-HSA-964739

Parent pathway: Transport to the Golgi and subsequent modification
Child pathways:
- Progressive trimming of alpha-1,2-linked mannose residues from Man9/8/7GlcNAc2 to produce Man5GlcNAc2

After the transport of the glycoprotein to the cis-Golgi, the pathway of N-glycosylation bifurcates. Some N-glycans can be moved to subsequent steps of the secretory pathway without further modifications, or alternatively, with the removal of a few mannoses (Oligo Mannoses pathway). In yeast and other unicellular species, a series of mannose residues are added (High Mannoses pathway). The presence of this modification is a major obstacle to the production of pharmaceutical drugs in yeast, where the HighMannose pathway must be inhibited or modified in order to avoid the presence of high mannose xenoglycans.
The first N-glycan modification step is the trimming of up to four mannoses by one of three mannosidase enzymes. Moreover, Glycoproteins that have not entered in the Calnexin/Calreticulin cycle or that have not had their glucose residues trimmed earlier in the ER, can enter the main pathway here due to the existence to an alternative route catalyzed by the enzyme Endomannosidase I (Schachter, 2000; Stanley et al, 2009)
Evidence (PubMed): 11421343